cis-1,2-Dihydroxy-1,2-dihydro-7-methylnaphthalene (cpd09805) in ModelSEED biochemistry

formula C11H12O2, charge 0, mass 176.0; SMILES Cc1ccc2c(c1)[C@@H](O)[C@@H](O)C=C2; InChIKey ISBMHLUJIIODOL-WDEREUQCSA-N

KEGG C14102

Formed in:
- NADH + O2 + H+ + 2-Methylnaphthalene => NAD + cis-1,2-Dihydroxy-1,2-dihydro-7-methylnaphthalene (rxn04746, EC 1.14.12.12)
Consumed in:
- cis-1,2-Dihydroxy-1,2-dihydro-7-methylnaphthalene => m-Cresotic acid (rxn04747)